MNXR182527: RXN-3541.e

Reaction: 2 Ascorbate radical (MNXM1106980) + 2 H2O (WATER) = 2 L-ascorbate (MNXM727871) + O2 (MNXM735438)
Not balanced or not checked.
EC numbers: 1.10.3.3 (L-ascorbate oxidase)

The same reaction in each source database:
- ModelSEED rxn38371 (RXN-3541.e): O2 + 2 L-Ascorbate = 2 H2O + 2 Ascorbate radical
